Ligand: C1ql3
Organism: Mus musculus
Protein name: Complement C1q-like protein 3

Receptors in cell-cell communication lists:
- Adgrb3 (Adhesion G protein-coupled receptor B3): listed by CellChatDB v2, ConnectomeDB2025, OmniPath ligrecextra; ADGRB signalling; cell-cell contact; inferred from the human pair; PMID 31462748, 21262840, 33337553, 28968187